Text mining of the figure suggests these Homo sapiens genes: VDR, KEAP1, HMGB1

Caption: Schematic diagram of the mechanism of the Nrf2 signaling pathway. The Nrf2 transcription factor enters the nucleus after activation by the VDR and promotes the expression of antioxidant enzymes upon binding to the transcriptional progenitor ARE, which attenuates oxidative damage to intestinal cells and protects the integrity of the intestinal barrier. Created with BioRender.com
Paper: Intestinal injury signaling pathway in sepsis. Lin Liu, et al. Front Immunol. 2025;16(NA). PMC12245687, F7
Pathway figure: Mechanism of the Nrf2 signaling pathway
